perflexane
Rattus norvegicus, Comparative Toxicogenomics Database, MeSH C078626

Interactions in context:
- perflexane promotes the reaction [lipopolysaccharide, Escherichia coli O111 B4 results in increased expression of and results in increased activity of HMOX1 protein] (PMID 20360627)
- perflexane results in increased expression of and results in increased activity of HMOX1 protein (PMID 20360627)
- zinc protoporphyrin inhibits the reaction [perflexane promotes the reaction [lipopolysaccharide, Escherichia coli O111 B4 results in increased expression of and results in increased activity of HMOX1 protein]] (PMID 20360627)
- perflexane inhibits the reaction [lipopolysaccharide, Escherichia coli O111 B4 results in decreased expression of IL10 protein] (PMID 20360627)
- zinc protoporphyrin inhibits the reaction [perflexane inhibits the reaction [lipopolysaccharide, Escherichia coli O111 B4 results in decreased expression of IL10 protein]] (PMID 20360627)
- perflexane inhibits the reaction [lipopolysaccharide, Escherichia coli O111 B4 results in increased activity of MPO protein] (PMID 20360627)
- zinc protoporphyrin inhibits the reaction [perflexane inhibits the reaction [lipopolysaccharide, Escherichia coli O111 B4 results in increased activity of MPO protein]] (PMID 20360627)
- perflexane inhibits the reaction [lipopolysaccharide, Escherichia coli O111 B4 results in increased expression of TNF protein] (PMID 20360627)
- zinc protoporphyrin inhibits the reaction [perflexane inhibits the reaction [lipopolysaccharide, Escherichia coli O111 B4 results in increased expression of TNF protein]] (PMID 20360627)

Effects on cell and tissue processes:
- perflexane inhibits the reaction [lipopolysaccharide, Escherichia coli O111 B4 results in increased positive regulation of neutrophil extravasation], in Lung, Neutrophils (PMID 20360627)
- zinc protoporphyrin inhibits the reaction [perflexane inhibits the reaction [lipopolysaccharide, Escherichia coli O111 B4 results in increased positive regulation of neutrophil extravasation]], in Lung, Neutrophils (PMID 20360627)
